Pathway figure: Graphic illustration of metabolites alterations in glutamine-pathways under DIO3 silencing in ovarian cancer
Paper: DIO3 depletion attenuates ovarian cancer growth via reduced glycolysis and alterations in glutamine metabolism. Dotan Moskovich, et al. Mol Metab. 2025 Oct;100(NA). PMC12357112, F5
Automatic matches of the figure's words to Homo sapiens gene names (unchecked): GSS, PRNP, BRCA2, FANCD2, PSEN1, ATP8A2, WDTC1, NAGLU, SCN7A, NBAS, CPS1, CYP21A2, PM20D1

Caption: Graphic illustration of metabolites alterations in glutamine-pathways under DIO3 silencing in ovarian cancer. Each panel depicts a major altered pathway related with glutamine upon DIO3 depletion in HGSOC cells: Krebs cycle, Urea cycle and Glutathione synthesis (Created with BioRender.com). Extracellular alterations are highlighted by pink arrows while intracellular by blue arrows
